Reaction: Caffeoyl-CoA + 3-(3,4-Dihydroxyphenyl)lactate <-> Coenzyme A + Rosmarinate (SABIO-RK)